LRP5 (Homo sapiens): relations recorded in Comparative Toxicogenomics Database
This database curates links between chemicals and genes. Its gene-to-gene pairs are inferred by rule, often only because both genes are linked to the same chemical, so the cited papers may not show a direct effect.

LRP5 has its expression controlled by PPARA [PMID 19710929].
LRP5 is affected by 17beta-estradiol [PMID 19619570, 32145629]; 2,3,7,8-tetrachlorodibenzodioxine [PMID 19619570, 20106945, 21632981, 26238291, 28011154, 34747641 and 1 more]; 2-methylcholine [PMID 21179406]; Aflatoxin B2 alpha [PMID 30157460]; Arsenic [PMID 25304211]; CGP 52608 [PMID 28238834]; Copper [PMID 30911355]; N(alpha)-methyl-L-tryptophan [PMID 31054353]; Tanshinone I [PMID 15849732]; aflatoxin B1 [PMID 27153756, 30157460]; all-trans-retinoic acid [PMID 33167477]; amiodarone [PMID 19774075]; aristolochic acid A [PMID 33212167]; atrazine [PMID 22378314]; benzo[a]pyrene [PMID 27901495, 30453624]; benzo[e]pyrene [PMID 30157460]; bisphenol A [PMID 31601247]; butanal [PMID 26079696]; casticin [PMID 27862857]; chelator [PMID 30911355]; cisplatin [PMID 20705681]; cobalt dichloride [PMID 19320972]; copper(II) sulfate [PMID 19549813]; cyclosporin A [PMID 20106945, 25562108]; dicrotophos [PMID 28302478].
LRP5 is affected by hydroquinone O-beta-D-glucopyranoside [PMID 17103032]; methapyrilene [PMID 30157460]; methyltestosterone [PMID 27344345]; nickel atom [PMID 25583101]; paclitaxel [PMID 20705681]; paracetamol [PMID 21420995, 29067470]; phenol [PMID 17547211]; pirinixic acid [PMID 19710929]; sunitinib [PMID 31533062]; temozolomide [PMID 31758290]; titanium dioxide [PMID 34973136]; valproic acid [PMID 25979313, 29154799].
LRP5 is in a complex with RORA.